# YhcF regulon

Organism: Paenibacillus sp. JDR-2
Source: RegPrecise 3
Regulator type: Transcription factor
Size: 4 genes in 1 operons
Method: comparative genomics reconstruction; positions are relative to the first gene's start codon

Regulated operons:
Operon yhcH-yhcI-yhcF-yhcG
  Site: GTGTACTATTCAACTATAACAC at -44 (score 5.5)
  yhcH (Pjdr2_3932): ABC transporter, ATP-binding protein
  yhcI (Pjdr2_3931): ABC-type multidrug transport system, permease component
  yhcF (Pjdr2_3930): Transcriptional regulator, GntR family
  yhcG (Pjdr2_3929): ABC-type multidrug transport system, ATPase component

Biological process: Multidrug resistance; Multidrug efflux
Regulator family: GntR/Others
Regulator locus tag: Pjdr2_3930
Regulog: YhcF - Bacillales
